thiocyanate
Xenopus laevis, Comparative Toxicogenomics Database, MeSH C031760

Interactions in context:
- SLC12A6 protein results in increased transport of thiocyanate (PMID 11443066)
